A human disease entry

Pathogens:
* Photorhabdus asymbiotica

This disease is Photorhabdus asymbiotica infection.
KEGG disease H01335
Category: Bacterial infectious disease

Photorhabdus are Gram-negative nematode-symbiotic and insect-pathogenic bacteria. The species Photorhabdus asymbiotica can infect humans as well as insects. P. asymbiotica causes both locally invasive soft tissue infection and disseminated disease with bacteraemia. At present, there are 2 recognized subspecies, P. asymbiotica subsp. asymbiotica and P. asymbiotica subsp. australis.

Classification:
* Human diseases in ICD-11 classification > 01 Certain infectious or parasitic diseases > Other bacterial diseases > 1C4Y  Other specified bacterial diseases
* Genome-based classification of infectious diseases > Bacterial infections > Infections caused by enterobacteria

Cross-references:
* ICD-11: 1C4Y

References:
* Wilkinson P et al. Comparative genomics of the emerging human pathogen Photorhabdus asymbiotica with the insect pathogen Photorhabdus luminescens. BMC Genomics 10:302 (2009) doi:10.1186/1471-2164-10-302
* Gerrard JG et al. Nematode symbiont for Photorhabdus asymbiotica. Emerg Infect Dis 12:1562-4 (2006) doi:10.3201/eid1210.060464
* Kuwata R et al. Mutualistic association of Photorhabdus asymbiotica with Japanese heterorhabditid entomopathogenic nematodes. Microbes Infect 10:734-41 (2008) doi:10.1016/j.micinf.2008.03.010
* Hapeshi A and Waterfield NR. Photorhabdus asymbiotica as an Insect and Human Pathogen. Curr Top Microbiol Immunol 402:159-177 (2017) doi:10.1007/82_2016_29
